Proposed biosynthetic routes leading from L-phenylalanine to phenylpropylamino alkaloids in khat
Expressed sequence tag analysis of khat (Catha edulis) provides a putative molecular biochemical basis for the biosynthesis of phenylpropylamino alkaloids. Jillian M. Hagel, et al. Genet Mol Biol. 2011 Oct-Dec;34(4):640-646. PMC3229120, F1

Proposed biosynthetic routes leading from L-phenylalanine to phenylpropylamino alkaloids in khat. A CoA-independent, non-β-oxidative pathway of L-phenylalanine side chain-shortening is shown in blue, whereas a CoA-dependent, β-oxidative route is shown in purple. Red arrows indicate an alternative CoA-dependent, non-β-oxidative route suggested to occur in some plants (; ). Either benzoic acid or benzoyl-CoA undergoes condensation with pyruvate, a reaction putatively catalyzed by a ThDP-dependent enzyme. 1-Phenylpropane-1,2-dione undergoes transamination to yield (S)-cathinone, which is reduced to (1S,2S)-cathine and (1R,2S)-norephedrine. Activity has been detected for enzymes highlighted in yellow, and corresponding genes are available for enzymes highlighted in green. Enzymes highlighted in red have not been isolated, although EST analysis revealed numerous potential candidates (). Catha edulis ESTs putatively involved in this pathway have been identified for many steps, and candidates are listed in . Abbreviations: PAL, phenylalanine ammonia lyase; CoA, Coenzyme A; ThDP, thiamine diphosphate; NAD(H), nicotinamide adenine dinucleotide; NADP(H), nicotinamide adenine dinucleotide phosphate.
